Dioctyl Sulfosuccinic Acid
Danio rerio, Comparative Toxicogenomics Database, MeSH D004143

Dioctyl Sulfosuccinic Acid results in increased expression of mRNA:
- sod1 (PMID 35398465)

Dioctyl Sulfosuccinic Acid results in decreased expression of mRNA:
- xpa (PMID 35398465)
